1-alpha-Linolenoyl-2-acyl-glycerolipids (cpd37256) in ModelSEED biochemistry

formula C22H34O5R2, charge 0; SMILES *OC[C@@H](COC(=O)CCCCCCC/C=C\C/C=C\C/C=C\CC)OC(*)=O

Synonyms: 1-[(9Z,12Z,15Z)-octadeca-9,12,15-trienoyl]-2-acylglycerolipid; 1-[(9Z,12Z,15Z)-octadeca-9,12,15-trienoyl]-2-acylglycerolipids; 1-alpha-linolenoyl 2-acylglycerolipids; a 1-[(9Z,12Z,15Z)-octadectrienoyl]-2-acyl-glycerolipid; a 1-alpha-linolenoyl 2-acyl-[glycerolipid]

MetaCyc 1-alpha-Linolenoyl-2-acyl-glycerolipids; ChEBI 87023

Formed in:
- O2 + 2 H+ + 2 Reduced-ferredoxins + 1-Linoleoyl-2-acyl-glycerolipids <=> 2 H2O + 2 Oxidized-ferredoxins + 1-alpha-Linolenoyl-2-acyl-glycerolipids (rxn44897, EC 1.14.19.36)
- O2 + 2 H+ + 1-Linoleoyl-2-acyl-glycerolipids + 2 reduced [2Fe-2S]-[ferredoxin] <=> 2 H2O + 1-alpha-Linolenoyl-2-acyl-glycerolipids + 2 oxidized [2Fe-2S]-[ferredoxin] (rxn52347)